Regulator: SUPT7L (SPT7 like, STAGA complex subunit gamma)
Species: Homo sapiens
Database: CollecTRI2
Regulator class: transcription cofactor
Content: signed links from curated resources and from text mining of abstracts (ExTRI2); counts in brackets are statements of an increase or a decrease

Activated targets (1):
- TERT (telomerase reverse transcriptase): ExTRI2; PMID 17967894

Repressed targets (1):
- MYC (MYC proto-oncogene, bHLH transcription factor): ExTRI2 (1 up, 1 down); PMID 24852358, 17967894
